Published model T_Maritima: Intracellular demand
Organism: Thermotoga maritima MSB8
4 reactions.
The model file names no subsystems; reactions are grouped by the subsystem or pathway that their identifiers have in BiGG, VMH, KEGG or MetaCyc, so a group may be only a fragment of its pathway.

Boundary reactions, cytoplasm, leaves the system: di-myo-inositol 1,1' phosphate; Pyridoxal 5'-phosphate; Spermine; Thiamine diphosphate.